Candidate Homo sapiens genes, from OCR of the figure and alias matching: CCND3, CACYBP, WNT10A, CUL1, GSK3A, WNT10B, PLCB2, WNT5B, WNT1, BAMBI, WNT11, WNT2B, WNT9A, WNT9B, MAPK9, MAPK10, MAPK13, MAPK12, APC2, GSK3B, JUN, LRP6, MAPK14, TP53, WIF1, WNT3A, WNT16, WNT4, DAAM2, DKK1, DVL1, FOSL1, AXIN1, AXIN2, TGFB3, FZD3, FZD1, FZD4, FZD6, FZD7, FZD8, FZD9, FZD10, SMAD3, MMP24, MMP21, MMP1, PLCB3, MAPK1, MAPK3, MAPK8, MAPK11, RHOA, ROCK1, ROCK2, SKP1, WNT5A, WNT6, FZD2, MMP2, MMP3, MMP7, MMP8, MMP9, MMP10, WNT2, WNT3, PLCB1, MMP14, SMAD4, SOST, FZD5, MMP28, MMP23B, MMP20, MYC, NFATC1, NKD2, NLK, MMP13, TBL1Y, MMP15, WNT7A, SOX1, PRICKLE1, TGFB1, PLCB4, PPARD, WNT7B, PRKCA, MMP11, MMP12, MMP25, WNT8A, WNT8B, TGFB2, MMP16, MMP17, MMP19, MMP27

Caption: The Wnt signaling pathway. Black blocks represent up-regulated genes, and gray blocks represent down-regulated genes.
Paper: A comprehensive analysis of Wnt/β-catenin signaling pathway-related genes and crosstalk pathways in the treatment of As2O3 in renal cancer. Yan-Lei Li, et al. Ren Fail. 2018;40(1):331-339. PMC6014489, F1
Pathway figure: The Wnt signaling pathway
